CDP-diacylglycerol biosynthesis in Escherichia coli (strain K12)

Class: Phospholipid metabolism

Sub-pathway: CDP-diacylglycerol from sn-glycerol 3-phosphate
Step 1 of 3: Glycerol-3-phosphate acyltransferase, gene plsB (b4041), UniProt P0A7A7, EC 2.3.1.15
  sn-glycerol 3-phosphate + an acyl-CoA = a 1-acyl-sn-glycero-3-phosphate + CoA [RHEA:15325] PMID:10231527
  sn-glycerol 3-phosphate + hexadecanoyl-CoA => 1-hexadecanoyl-sn-glycero-3-phosphate + CoA [RHEA:35723] PMID:10231527
  Location: Cell inner membrane; Peripheral membrane protein; Cytoplasmic side
Step 2 of 3: 1-acyl-sn-glycerol-3-phosphate acyltransferase, gene plsC (b3018), UniProt P26647, EC 2.3.1.51, 2.3.1.n4
  a 1-acyl-sn-glycero-3-phosphate + an acyl-CoA = a 1,2-diacyl-sn-glycero-3-phosphate + CoA [RHEA:19709]
  a fatty acyl-[ACP] + a 1-acyl-sn-glycero-3-phosphate = a 1,2-diacyl-sn-glycero-3-phosphate + holo-[ACP] [RHEA:42296]
  Location: Cell inner membrane; Peripheral membrane protein
  Function: Converts lysophosphatidic acid (LPA) into phosphatidic acid by incorporating an acyl moiety at the 2 position. This enzyme can utilize either acyl-CoA or acyl-ACP as the fatty acyl donor.
Step 3 of 3: Phosphatidate cytidylyltransferase, gene cdsA (b0175), UniProt P0ABG1, EC 2.7.7.41
  a 1,2-diacyl-sn-glycero-3-phosphate + CTP + H(+) => a CDP-1,2-diacyl-sn-glycerol + diphosphate [RHEA:16229] PMID:2995359
  Location: Cell inner membrane; Multi-pass membrane protein
  Evidence for the pathway: curator inference (PMID:2995359)
